Caption: Nucleotide excision repair (NER) system is the major DNA repair pathway that is utilized in UV-irradiated cells because of the high number of bipyrimidine dimers induced by UVR and takes place via a dual incision mechanism (involving the XPF and XPG endonucleases) that removes bipyrimidine dimers (indicated by a thymine dimer T<>T) from DNA in form of a small (~30-nt-long) oligonucleotide. DNA synthesis and ligation complete the repair reaction to restore the duplex to its native state (indicated in red). Base excision repair (BER) is utilized to repair oxidized base damage (such as 8-oxo-guanine [8-oxoG] residues) in UV-irradiated cells. BER involves a glycosylase that first removes the damaged base from the DNA before the action of AP Endonuclease, which incises the phosphodiester backbone 5’ to the apurinic (AP) site. DNA synthesis and ligation then restore the duplex. DNA double-strand breaks also form in UV-irradiated cells and can be repaired by either non-homologous end-joining (NHEJ) or homologous recombination (HR). NHEJ simply involves re-ligating two broken ends to one another without significant end processing. In HR, more extensive end processing and end resection takes place, which allows for strand invasion and pairing to homologous DNA sequence elsewhere in the genome. DNA replication allow for missing sequence to be synthesized before resolution of the HR intermediate and restoration of the DNA duplex.
Paper: Roles of UVA Radiation and DNA Damage Responses in Melanoma Pathogenesis. Aiman Q. Khan, et al. Environ Mol Mutagen. 2018 Jun;59(5):438-460. PMC6031472, F2
Pathway figure: Roles of UVA Radiation and DNA Damage Responses in Melanoma Pathogenesis
